# MFS transporter, ACS family, solute carrier family 17 (sodium-dependent inorganic phosphate cotransporter), other
KEGG ortholog K08193
Symbol: SLC17A

## Functional classification
KEGG Orthology (KO) > Brite Hierarchies > Protein families: signaling and cellular processes > Transporters
Transporters > Solute carrier family (SLC) > SLC17: Vesicular glutamate transporter
Transporters > Major facilitator superfamily (MFS) > Organic acid transporters > Anion:cation symporter (ACS) family

## Genes in model organisms
Drosophila melanogaster (fruit fly): CG3036, MFS9, MFS3, dmGlut, CG6978, CG9254, CG9864
Caenorhabditis elegans (nematode): slc-17.2, slc-17.1
Arabidopsis thaliana (thale cress): PHT4;1, PHT4;2, ANTR2, PHT4;5, PHT4;6
Oryza sativa japonica (Japanese rice): PHT4;1, PHT4;5, PHT4;4, PHT4;6

## Cross-references
TC: 2.A.1.14
